indole-3-lactic acid
Rattus norvegicus, Comparative Toxicogenomics Database, MeSH C024139

Interactions in context:
- [COL2A1 protein co-treated with Freund's Adjuvant] results in increased abundance of indole-3-lactic acid (PMID 24709313)

Effects on cell and tissue processes:
- [Saccharin affects amine metabolic process] which results in increased abundance of indole-3-lactic acid, in Plasma (PMID 35588986)
- [Genistein affects amino acid metabolic process] which results in decreased abundance of indole-3-lactic acid, in Plasma (PMID 39954026)
- [Vitamin E affects regulation of metabolic process] which results in decreased abundance of indole-3-lactic acid, in Serum (PMID 28923436)
